RHB1 (SGD:S000000622)
GO-CAM causal activity model. Organism: Saccharomyces cerevisiae S288C.

Annotated activities:
- RHB1 has GTPase activity [PMID 10753927]
- RHB1 acts in retrograde transport, endosome to Golgi [PMID 17101785]
Other statements:
- RHB1 (located in cytosol) [PMID 26928762]